Fatty acid biosynthesis in Geotalea uraniireducens (strain Rf4) (Geobacter uraniireducens)

Class: Lipid metabolism

Member: Acyl carrier protein, gene acpP (Gura_1878), UniProt A5GF63
  Location: Cytoplasm
  Function: Carrier of the growing fatty acid chain in fatty acid biosynthesis.
  Evidence for the pathway: by sequence model
